Reaction: L-histidine (MNXM1107769) + L-cysteine (MNXM738068) + L-arginine (MNXM739527) = H(+) (MNXM1) + His-Arg-Cys (MNXM744734) + 2 H2O (WATER)
Mass and charge balanced.
Compounds:
- L-histidine (MNXM1107769; chebi:57595), C6H9N3O2, charge 0, SMILES [NH3+][C@@H](CC1=CNC=N1)C(=O)[O-]
- L-cysteine (MNXM738068; chebi:35235), C3H7NO2S, charge 0, SMILES [NH3+][C@@H](CS)C(=O)[O-]
- L-arginine (MNXM739527; chebi:32682), C6H15N4O2, charge 1, SMILES NC(=[NH2+])NCCC[C@H]([NH3+])C(=O)[O-]
- H(+) (MNXM1; mnx:PROTON), H, charge 1, SMILES [H+]
- His-Arg-Cys (MNXM744734; chebi:164236), C15H26N8O4S, charge 0, SMILES NC(N)=NCCC[C@H](NC(=O)[C@@H](N)CC1=CN=CN1)C(=O)N[C@@H](CS)C(=O)O
- H2O (WATER; mnx:WATER), H2O, charge 0, SMILES [H]O[H]

The same reaction in each source database:
- BiGG: L-Arginine + L-Cysteine + L-Histidine = 2 H2O H2O + Histidyl-Arginyl-Cysteine
- VMH: 2 Water + Histidyl-Arginyl-Cysteine => L-cysteine + L-arginine + L-histidine

Names: Metabolism (Formation/Degradation) of HisArgCys

Source identifiers: BiGG HISARGCYSr, VMH HISARGCYSr
MetaNetX MNXR158183
